HOMER1: pathway-derived functional interactions
Reactome functional interaction network. Organism: Homo sapiens.

- HOMER1 is functionally linked, without direction, to [same complex, shared input] DLG2, DLG3, DLG4, DLGAP1, DLGAP2, DLGAP3, DLGAP4, GRM1, GRM5, NLGN1, NLGN2, NLGN3, NLGN4X, NLGN4Y, NRXN1, NRXN2, NRXN3, SHANK1, SHANK2, SHANK3.
- HOMER1 is functionally linked, without direction, to [shared input] HOMER2, HOMER3.